EC 2.7.7.49: RNA-directed DNA polymerase

Reaction catalysed:
- DNA(n) + a 2'-deoxyribonucleoside 5'-triphosphate = DNA(n+1) + diphosphate
Other names: DNA nucleotidyltransferase (RNA-directed); reverse transcriptase; revertase
Comments:
- Catalyzes RNA-template-directed extension of the 3'-end of a DNA strand by one deoxynucleotide at a time.
- Cannot initiate a chain de novo.
- Requires a RNA or DNA primer.
- DNA can also serve as template.
- See also EC 2.7.7.7.
Class: Transferases (EC 2.-.-.-) > Transferring phosphorus-containing groups (EC 2.7.-.-) > Nucleotidyltransferases (EC 2.7.7.-)
Rhea reactions: DNA(n) + a 2'-deoxyribonucleoside 5'-triphosphate = DNA(n+1) + diphosphate (RHEA:22508)
Cofactors recorded on its proteins: Mg(2+) (118), Mn(2+) (13)

Swiss-Prot proteins (342 in 238 organisms):
- AKV murine leukemia virus (AKR (endogenous) murine leukemia virus): pol (P03356)
- Arabidopsis thaliana (Mouse-ear cress): RE1 (Q94HW2), RE2 (Q9ZT94), TERT (Q9SPU7)
- Arctic squirrel hepatitis virus (ASHV): P (Q64898)
- Avian leukosis virus (ALV): pol (Q7SQ98)
- Avian leukosis virus subgroup A (isolate RSA) (ALV-A RSA): gag-pol (Q04095)
- Avian reticuloendotheliosis virus: pol (P03360)
- Baboon endogenous virus (strain M7): pol (P10272)
- Bos taurus (Bovine): TERT (Q27ID4)
- Bovine immunodeficiency virus (strain R29) (BIV) (Bovine immunodeficiency-like virus): gag-pol (P19560)
- Bovine leukemia virus (isolate Australian) (BLV): pol (P25059)
- Bovine leukemia virus (isolate Japanese BLV-1) (BLV): pol (P03361)
- Bradysia coprophila (Dark-winged fungus gnat) (Sciara coprophila): Q03277, Q03279
- Canis lupus familiaris (Dog) (Canis familiaris): TERT (Q6A548)
- Caprine arthritis encephalitis virus (strain Cork) (CAEV-Co): pol (P33459)
- Carnation etched ring virus (CERV): ORF V (P05400)
- Cas-Br-E murine leukemia virus: gag-pol (P08361)
- Cassava vein mosaic virus (CsVMV): ORF 3 (Q89703)
- Cauliflower mosaic virus (strain BBC) (CaMV): ORF V (Q02964)
- Cauliflower mosaic virus (strain CM-1841) (CaMV): ORF V (P03555)
- Cauliflower mosaic virus (strain D/H) (CaMV): ORF V (P03556)
- Cauliflower mosaic virus (strain NY8153) (CaMV): ORF V (Q00962)
- Cauliflower mosaic virus (strain Strasbourg) (CaMV): ORF V (P03554)
- Cestrum yellow leaf curling virus (CmYLCV): ORF V (Q7TD08)
- Chimpanzee hepatitis B virus (isolate United Kingdom/LSH/1988) (HBVcpz): P (P12900)
- Commelina yellow mottle virus (CoYMV): P19199
- Drosophila funebris (Fruit fly): jockey\pol (P21329)
- Drosophila melanogaster (Fruit fly): pol (P20825), pol (P04323), POL (P10394), pol (Q8I7P9), pol (P16423), pol (P10401), RTase (Q95SX7), pol (P21328), X-element\ORF2 (Q9NBX4)
- Duck hepatitis B virus (isolate Shanghai/DHBVQCA34) (DHBV): P (Q66403)
- Duck hepatitis B virus (isolate brown Shanghai duck S5) (DHBV): P (P17192)
- Duck hepatitis B virus (isolate white Shanghai duck S31) (DHBV): P (P17193)
- Duck hepatitis B virus (strain China) (DHBV): P (P30028)
- Duck hepatitis B virus (strain Germany/DHBV-3) (DHBV): P (P0C691)
- Duck hepatitis B virus (strain United States/DHBV-16) (DHBV): P (P03162)
- Equine infectious anemia virus (isolate 1369) (EIAV): pol (P11204)
- Equine infectious anemia virus (isolate CL22) (EIAV): pol (P32542)
- Equine infectious anemia virus (strain Wyoming) (EIAV): pol (P03371)
- Escherichia coli: ret (P71276), ret (P21325), ret (P0DV86), ret (Q46666), ret (Q47526), ret (P23070), ret (P0DV59)
- Euplotes aediculatus (Ciliate): O00939
- Feline endogenous virus ECE1: pol (P31792)
- Feline foamy virus (FFV) (Feline syncytial virus): pol (O93209)
- Feline immunodeficiency virus (isolate Petaluma) (FIV): pol (P16088)
- Feline immunodeficiency virus (isolate TM2) (FIV): pol (P31822)
- Feline immunodeficiency virus (strain San Diego) (FIV): pol (P19028)
- Feline leukemia virus: pol (P10273)
- Figwort mosaic virus (strain DxS) (FMV): ORF V (P09523)
- Friend murine leukemia virus (isolate 57) (FrMLV): pol (P26810)
- Friend murine leukemia virus (isolate FB29) (FrMLV): pol (P26809)
- Friend murine leukemia virus (isolate PVC-211) (FrMLV): pol (P26808)
- Gallus gallus (Chicken): POL (P10399)
- Gibbon ape leukemia virus (GALV): pol (P21414)
- Gibbon hepatitis B virus subtype ayw3q (isolate Hope) (HBVgbn): P (P87744)
- Gorilla hepatitis B virus (isolate Cameroon/gor97) (HBVgor): P (Q9YPV8)
- Ground squirrel hepatitis virus (strain 27) (GSHV): P (P03161)
- Hamster intracisternal a-particle H18 (IAP-H18): pol (P04026)
- Hepatitis B virus genotype A1 subtype adw (isolate Philippines/pFDW294/1988) (HBV-A): P (Q02314)
- Hepatitis B virus genotype A1 subtype adw2 (isolate South Africa/84/2001) (HBV-A): P (Q91C36)
- Hepatitis B virus genotype A2 (isolate Japan/11D11HCCW/1998) (HBV-A): P (O91533)
- Hepatitis B virus genotype A2 subtype adw (isolate Japan/Nishioka/1983) (HBV-A): P (P03158)
- Hepatitis B virus genotype A2 subtype adw2 (isolate Germany/991/1990) (HBV-A): P (P17100)
- Hepatitis B virus genotype A2 subtype adw2 (strain Rutter 1979) (HBV-A): P (P03159)
- Hepatitis B virus genotype A3 (isolate Cameroon/CMR711/1994) (HBV-A): P (Q4R1R9)
- Hepatitis B virus genotype A3 (isolate Cameroon/CMR983/1994) (HBV-A): P (Q4R1S7)
- Hepatitis B virus genotype B/C subtype adw (isolate Okinawa/pODW282/1998) (HBV-B): P (P17395)
- Hepatitis B virus genotype B1 (isolate Japan/Ry30/2002) (HBV-B): P (P0C676)
- Hepatitis B virus genotype B1 (isolate Japan/Yamagata-2/1998) (HBV-B): P (Q9QBF1)
- Hepatitis B virus genotype B1 subtype adw (isolate Japan/pJDW233/1988) (HBV-B): P (P17394)
- Hepatitis B virus genotype B2 (isolate Indonesia/pIDW420/1988) (HBV-B): P (P17393)
- Hepatitis B virus genotype B2 (isolate Vietnam/16091/1992) (HBV-B): P (Q9PX62)
- Hepatitis B virus genotype B2 (isolate Vietnam/9873/1997) (HBV-B): P (Q9QAB8)
- Hepatitis B virus genotype B2 subtype adw (isolate China/patient4/1996) (HBV-B): P (Q67925)
- Hepatitis B virus genotype C (isolate Vietnam/3270/2000) (HBV-C): P (Q9E6S5)
- Hepatitis B virus genotype C subtype ad (isolate Japan/S-179/1988) (HBV-C): P (P03157)
- Hepatitis B virus genotype C subtype adr (isolate Japan/A4/1994) (HBV-C): P (Q81165)
- Hepatitis B virus genotype C subtype adr (isolate Japan/Nishioka/1983) (HBV-C): P (P0C688)
- Hepatitis B virus genotype C subtype adr (isolate Korea/Kim/1989) (HBV-C): P (P31870)
- Hepatitis B virus genotype C subtype adr (strain Japan/adr4/1983) (HBV-C): P (P12933)
- Hepatitis B virus genotype C subtype ar (isolate Japan/S-207/1988) (HBV-C): P (Q9YZR5)
- Hepatitis B virus genotype C subtype ayr (isolate Human/Japan/Okamoto/-) (HBV-C): P (Q69028)
- Hepatitis B virus genotype C subtype ayw (isolate Australia/AustRC/1992) (HBV-C): P (P0C690)
- Hepatitis B virus genotype C subtype ayw (isolate China/Tibet127/2002) (HBV-C): P (Q913A7)
- Hepatitis B virus genotype D (isolate France/alpha1/1989) (HBV-D): P (P24024)
- Hepatitis B virus genotype D (isolate Germany/1-91/1991) (HBV-D): P (O56655)
- Hepatitis B virus genotype D subtype adw (isolate United Kingdom/adyw/1979) (HBV-D): P (P03155)
- Hepatitis B virus genotype D subtype ayw (isolate Australia/AustKW/1991) (HBV-D): P (P0C679)
- Hepatitis B virus genotype D subtype ayw (isolate France/Tiollais/1979) (HBV-D): P (P03156)
- Hepatitis B virus genotype D subtype ayw (isolate Italy/CI/1992) (HBV-D): P (Q67878)
- Hepatitis B virus genotype D subtype ayw (isolate Japan/JYW796/1988) (HBV-D): P (Q9QMI1)
- Hepatitis B virus genotype E (isolate Chimpanzee/Ch195/1999) (HBV-E): P (Q9QAW8)
- Hepatitis B virus genotype E (isolate Cote d'Ivoire/ABI-129/2003) (HBV-E): P (Q80IU7)
- Hepatitis B virus genotype E (isolate Cote d'Ivoire/ABI-212/2003) (HBV-E): P (Q80IU4)
- Hepatitis B virus genotype E subtype ayw4 (isolate Kou) (HBV-E): P (Q69602)
- Hepatitis B virus genotype F1 (isolate Argentina/sa11/2000) (HBV-F): P (Q99HS4)
- Hepatitis B virus genotype F1 subtype adw4 (isolate El Salvador/1116Sal/1997) (HBV-F): P (Q8JMY4)
- Hepatitis B virus genotype F2 (isolate Argentina/sa16/2000) (HBV-F): P (Q99HR5)
- Hepatitis B virus genotype F2 (isolate Brazil/w4B) (HBV-F): P (Q05486)
- Hepatitis B virus genotype F2 subtype adw4q (isolate Senegal/9203) (HBV-F): P (Q69605)
- Hepatitis B virus genotype G (isolate IG29227/2000) (HBV-G): P (Q9IBI4)
- Hepatitis B virus genotype G (isolate United States/USG17/2002) (HBV-G): P (Q8QZQ2)
- Hepatitis B virus genotype H (isolate United States/LAS2523/2002) (HBV-H): P (Q8JMY7)
- Hepatitis B virus genotype H subtype adw4 (isolate Nicaragua/1853Nic/1997) (HBV-H): P (Q8JN08)
- Hepatitis B virus genotype H subtype adw4 (isolate Nicaragua/2928Nic/1997) (HBV-H): P (Q8JMZ7)
- Heron hepatitis B virus (HHBV): P (P13846)
- Homo sapiens (Human): POLQ (O75417), O00370, HERVK_113 (P63132), ERVK-10 (P10266), ERVK-11 (Q9UQG0), ERVK-18 (Q9QC07), ERVK-19 (Q9WJR5), ERVK-25 (P63136), ERVK-6 (Q9BXR3), ERVK-7 (P63135), ERVK-8 (P63133), ERVK-9 (P63128), TERT (O14746)
- Human T-cell leukemia virus 1 (isolate Caribbea HS-35 subtype A) (HTLV-1): gag-pro-pol (P14078)
- Human T-cell leukemia virus 1 (isolate Melanesia mel5 subtype C) (HTLV-1): gag-pro-pol (P0C211)
- Human T-cell leukemia virus 1 (strain Japan ATK-1 subtype A) (HTLV-1): gag-pro-pol (P03362)
- Human T-cell leukemia virus 2 (HTLV-2): gag-pro-pol (P03363)
- Human T-cell leukemia virus 3 (strain 2026ND) (HTLV-3): gag-pro-pol (Q0R5R2)
- Human T-cell leukemia virus 3 (strain Pyl43) (HTLV-3): gag-pro-pol (Q4U0X6)
- Human immunodeficiency virus type 1 group M subtype A (isolate MAL) (HIV-1): gag-pol (P04588)
- Human immunodeficiency virus type 1 group M subtype A (isolate U455) (HIV-1): gag-pol (P24740)
- Human immunodeficiency virus type 1 group M subtype B (isolate ARV2/SF2) (HIV-1): gag-pol (P03369)
- Human immunodeficiency virus type 1 group M subtype B (isolate BH10) (HIV-1): gag-pol (P03366)
- Human immunodeficiency virus type 1 group M subtype B (isolate BH5) (HIV-1): gag-pol (P04587)
- Human immunodeficiency virus type 1 group M subtype B (isolate BRU/LAI) (HIV-1): gag-pol (P03367)
- Human immunodeficiency virus type 1 group M subtype B (isolate HXB2) (HIV-1): gag-pol (P04585)
- Human immunodeficiency virus type 1 group M subtype B (isolate JRCSF) (HIV-1): gag-pol (P20875)
- Human immunodeficiency virus type 1 group M subtype B (isolate LW123) (HIV-1): gag-pol (P0C6F2)
- Human immunodeficiency virus type 1 group M subtype B (isolate MN) (HIV-1): gag-pol (P05961)
- Human immunodeficiency virus type 1 group M subtype B (isolate NY5) (HIV-1): gag-pol (P12497)
- Human immunodeficiency virus type 1 group M subtype B (isolate OYI) (HIV-1): gag-pol (P20892)
- Human immunodeficiency virus type 1 group M subtype B (isolate RF/HAT3) (HIV-1): gag-pol (P05959)
- Human immunodeficiency virus type 1 group M subtype B (isolate YU-2) (HIV-1): gag-pol (P35963)
- Human immunodeficiency virus type 1 group M subtype B (strain 89.6) (HIV-1): gag-pol (Q73368)
- Human immunodeficiency virus type 1 group M subtype C (isolate 92BR025) (HIV-1): gag-pol (O12158)
- Human immunodeficiency virus type 1 group M subtype C (isolate ETH2220) (HIV-1): gag-pol (Q75002)
- Human immunodeficiency virus type 1 group M subtype D (isolate ELI) (HIV-1): gag-pol (P04589)
- Human immunodeficiency virus type 1 group M subtype D (isolate NDK) (HIV-1): gag-pol (P18802)
- Human immunodeficiency virus type 1 group M subtype D (isolate Z2/CDC-Z34) (HIV-1): gag-pol (P12499)
- Human immunodeficiency virus type 1 group M subtype F1 (isolate 93BR020) (HIV-1): gag-pol (O89290)
- Human immunodeficiency virus type 1 group M subtype F1 (isolate VI850) (HIV-1): gag-pol (Q9QSR3)
- Human immunodeficiency virus type 1 group M subtype F2 (isolate MP255) (HIV-1): gag-pol (Q9QBZ5)
- Human immunodeficiency virus type 1 group M subtype F2 (isolate MP257) (HIV-1): gag-pol (Q9QBZ1)
- Human immunodeficiency virus type 1 group M subtype G (isolate 92NG083) (HIV-1): gag-pol (O41798)
- Human immunodeficiency virus type 1 group M subtype G (isolate SE6165) (HIV-1): gag-pol (O89940)
- Human immunodeficiency virus type 1 group M subtype H (isolate 90CF056) (HIV-1): gag-pol (O93215)
- Human immunodeficiency virus type 1 group M subtype H (isolate VI991) (HIV-1): gag-pol (Q9Q720)
- Human immunodeficiency virus type 1 group M subtype J (isolate SE9173) (HIV-1): gag-pol (Q9WC63)
- Human immunodeficiency virus type 1 group M subtype J (isolate SE9280) (HIV-1): gag-pol (Q9WC54)
- Human immunodeficiency virus type 1 group M subtype K (isolate 96CM-MP535) (HIV-1): gag-pol (Q9QBY3)
- Human immunodeficiency virus type 1 group M subtype K (isolate 97ZR-EQTB11) (HIV-1): gag-pol (Q9QBZ9)
- Human immunodeficiency virus type 1 group N (isolate YBF106) (HIV-1): gag-pol (Q9IDV9)
- Human immunodeficiency virus type 1 group N (isolate YBF30) (HIV-1): gag-pol (O91080)
- Human immunodeficiency virus type 1 group O (isolate ANT70) (HIV-1): gag-pol (Q77373)
- Human immunodeficiency virus type 1 group O (isolate MVP5180) (HIV-1): gag-pol (Q79666)
- Human immunodeficiency virus type 2 subtype A (isolate BEN) (HIV-2): gag-pol (P18096)
- Human immunodeficiency virus type 2 subtype A (isolate CAM2) (HIV-2): gag-pol (P24107)
- Human immunodeficiency virus type 2 subtype A (isolate D194) (HIV-2): gag-pol (P17757)
- Human immunodeficiency virus type 2 subtype A (isolate Ghana-1) (HIV-2): gag-pol (P18042)
- Human immunodeficiency virus type 2 subtype A (isolate KR) (HIV-2): gag-pol (Q74120)
- Human immunodeficiency virus type 2 subtype A (isolate NIH-Z) (HIV-2): gag-pol (P05962)
- Human immunodeficiency virus type 2 subtype A (isolate ROD) (HIV-2): gag-pol (P04584)
- Human immunodeficiency virus type 2 subtype A (isolate SBLISY) (HIV-2): gag-pol (P12451)
- Human immunodeficiency virus type 2 subtype A (isolate ST) (HIV-2): gag-pol (P20876)
- Human immunodeficiency virus type 2 subtype B (isolate D205) (HIV-2): gag-pol (P15833)
- Human immunodeficiency virus type 2 subtype B (isolate EHO) (HIV-2): gag-pol (Q89928)
- Human immunodeficiency virus type 2 subtype B (isolate UC1) (HIV-2): gag-pol (Q76634)
- Human spumaretrovirus (SFVcpz(hu)) (Human foamy virus): pol (P14350)
- Jembrana disease virus (JDV): gag-pol (Q82851)
- Koala retrovirus (KoRV): pro-pol (Q9TTC1)
- Lactococcus lactis subsp. cremoris (Streptococcus cremoris): ltrA (P0A3U0)
- Lactococcus lactis subsp. cremoris (strain MG1363): ltrA (P0A3U1)
- Maedi visna virus (strain 1514 / clone LV1-1KS1) (MVV) (Visna lentivirus): pol (P23426)
- Maedi visna virus (strain 1514 / clone LV1-1KS2) (MVV) (Visna lentivirus): pol (P23427)
- Maedi visna virus (strain 1514) (MVV) (Visna lentivirus): pol (P03370)
- Maedi visna virus (strain KV1772) (MVV) (Visna lentivirus): pol (P35956)
- Mason-Pfizer monkey virus (MPMV) (Simian Mason-Pfizer virus): gag-pro-pol (P07572)
- Moloney murine leukemia virus (isolate Shinnick) (MoMLV): gag-pol (P03355)
- Mouse intracisternal a-particle IL3 (IAP-IL3): P12894
- Mouse intracisternal a-particle MIA14 (IAP-MIA14): pol (P11368)
- Mouse mammary tumor virus (strain BR6) (MMTV): gag-pro-pol (P03365)
- Mouse mammary tumor virus (strain C3H) (MMTV): gag-pro-pol (P11283)
- Murine leukemia virus (strain BM5 eco): gag-pol (Q7SVK7)
- Mus musculus (Mouse): Polq (Q8CGS6), Pol (P11369), Pol (P10400), Tert (O70372)
- Myxococcus xanthus: P23072, P23071
- Nasonia vitripennis (Parasitic wasp): Q03269, Q03270, Q03271, Q03272, Q03278
- Nicotiana tabacum (Common tobacco): P10978
- Nycticebus coucang (Malaysian slow loris) (Tardigradus coucang): P08548
- Orangutan hepatitis B virus (isolate Somad) (HBVoru): P (Q9J5S2)
- Oryza sativa subsp. japonica (Rice): TERT (Q8LKW0)
- Oryzias latipes (Japanese rice fish) (Japanese killifish): tert (Q1PS67)
- Ovine maedi visna related virus (strain South Africa) (SA-OMVV) (Ovine lentivirus): pol (P16901)
- Oxytricha trifallax (Sterkiella histriomuscorum): TERT (O76332)
- Petunia vein clearing virus (isolate Hohn) (PVCV): Q6XKE6
- Petunia vein clearing virus (isolate Shepherd) (PVCV): Q91DM0
- Popillia japonica (Japanese beetle): Q03276, Q03273, Q03274, Q05118, Q03275
- Radiation murine leukemia virus: pol (P11227)
- Radiation murine leukemia virus (strain Kaplan): pol (P31795)
- Rattus norvegicus (Rat): Tert (Q673L6)
- Rice tungro bacilliform virus (isolate Philippines) (RTBV): P27502
- Rous sarcoma virus subgroup B (strain Schmidt-Ruppin) (RSV-SR-B): gag-pol (O92956)
- Rous sarcoma virus subgroup C (strain Prague) (RSV-Pr-C): gag-pol (P03354)
- Saccharomyces cerevisiae (Baker's yeast): TY1B (Q07163)
- Saccharomyces cerevisiae (strain ATCC 204508 / S288c) (Baker's yeast): EST2 (Q06163), TY1B-A (O13527), TY1B-BL (Q12490), TY1B-BR (Q12193), TY2B-B (Q12491), TY2B-C (P25384), TY1B-DR1 (Q03855), TY1B-DR3 (Q99231), TY1B-DR4 (Q07793), TY1B-DR5 (P0C2I2), TY1B-DR6 (P0C2I3), TY2B-DR1 (Q12472), TY2B-DR2 (Q03494), TY2B-DR3 (Q07791), TY1B-ER1 (Q03612), TY1B-ER2 (Q03619), TY2B-F (P0CX63), TY1B-GR1 (Q12141), TY1B-GR2 (Q12269), TY1B-GR3 (Q12316), TY2B-GR1 (Q12337), TY2B-GR2 (P0CX64), TY3B-G (Q99315), TY1B-H (O13535), TY4B-H (P0C2J7), TY3B-I (Q7LHG5), TY1B-JR1 (P47098), TY1B-JR2 (P47100), TY4B-J (P47024), TY1B-LR1 (Q12088), TY1B-LR2 (P0C2I5), TY1B-LR3 (P0C2I6), TY1B-LR4 (P0C2I7), TY2B-LR1 (P0C2J3), TY2B-LR2 (P0C2J5), TY1B-ML1 (Q04711), TY1B-ML2 (Q03434), TY1B-MR1 (Q04214), TY1B-MR2 (Q04670), TY1B-NL1 (Q12112), TY1B-NL2 (Q99337), TY1B-OL (Q12273), TY1B-OR (Q92393), TY2B-OR1 (Q12113), TY2B-OR2 (Q12501), TY1B-PL (Q12414), TY1B-PR1 (P0C2I9), TY1B-PR2 (P0C2J0), TY1B-PR3 (P0C2J1), TY4B-P (A0A0B7P3V8)
- Salmonella heidelberg (strain 579083-10): ret (P0DV89)
- Schizosaccharomyces pombe (Fission yeast): Tf1-107 (Q01910)
- Schizosaccharomyces pombe (strain 972 / ATCC 24843) (Fission yeast): trt1 (O13339), Tf2-10 (A0AAN2H6E2), Tf2-11 (Q9UR07), Tf2-12 (P0CT41), Tf2-13 (A0AAN2H8A8), Tf2-1 (P0CT34), Tf2-2 (P0CT35), Tf2-3 (P0CT36), Tf2-4 (P0CT37), Tf2-5 (P0CT38), Tf2-6 (P0CT39), Tf2-7 (P0CT42), Tf2-8 (P0CT43), Tf2-9 (P0CT40)
- Sheep pulmonary adenomatosis virus (Jaagsiekte sheep retrovirus) (JSRV): pol (P31623)
- Simian foamy virus (isolate chimpanzee) (SFVcpz): pol (Q87040)
- Simian foamy virus type 1 (SFVmac) (SFV-1): pol (P23074)
- Simian foamy virus type 3 (strain LK3) (SFVagm) (SFV-3): pol (P27401)
- Simian immunodeficiency virus (isolate CPZ GAB1) (SIV-cpz) (Chimpanzee immunodeficiency virus): gag-pol (P17283)
- Simian immunodeficiency virus (isolate EK505) (SIV-cpz) (Chimpanzee immunodeficiency virus): gag-pol (Q1A249)
- Simian immunodeficiency virus (isolate F236/smH4) (SIV-sm) (Simian immunodeficiency virus sooty mangabey monkey): gag-pol (P12502)
- Simian immunodeficiency virus (isolate GB1) (SIV-mnd) (Simian immunodeficiency virus mandrill): gag-pol (P22382)
- Simian immunodeficiency virus (isolate MB66) (SIV-cpz) (Chimpanzee immunodeficiency virus): gag-pol (Q1A267)
- Simian immunodeficiency virus (isolate Mm142-83) (SIV-mac) (Simian immunodeficiency virus rhesus monkey): gag-pol (P05896)
- Simian immunodeficiency virus (isolate Mm251) (SIV-mac) (Simian immunodeficiency virus rhesus monkey): gag-pol (P05897)
- Simian immunodeficiency virus (isolate PBj14/BCL-3) (SIV-sm) (Simian immunodeficiency virus sooty mangabey monkey): gag-pol (P19505)
- Simian immunodeficiency virus (isolate TAN1) (SIV-cpz) (Chimpanzee immunodeficiency virus): gag-pol (Q8AII1)
- Simian immunodeficiency virus agm.grivet (isolate AGM gr-1) (SIV-agm.gri) (Simian immunodeficiency virus African green monkey grivet): gag-pol (Q02836)
- Simian immunodeficiency virus agm.vervet (isolate AGM TYO-1) (SIV-agm.ver) (Simian immunodeficiency virus African green monkey vervet): gag-pol (P05895)
- Simian immunodeficiency virus agm.vervet (isolate AGM155) (SIV-agm.ver) (Simian immunodeficiency virus African green monkey vervet): gag-pol (P27973)
- Simian immunodeficiency virus agm.vervet (isolate AGM3) (SIV-agm.ver) (Simian immunodeficiency virus African green monkey vervet): gag-pol (P27980)
- Simian retrovirus SRV-1: pol (P04025)
- Simian retrovirus SRV-2: pol (P51517)
- Soybean chlorotic mottle virus: ORF V (P15629)
- Spodoptera frugiperda (Fall armyworm): TERT (A0A9R0D6U6)
- Squirrel monkey retrovirus (SMRV-H) (SMRV-HLB): pol (P03364)
- Takifugu rubripes (Japanese pufferfish) (Fugu rubripes): tert (Q4KTA7)
- Tetradesmus obliquus (Green alga) (Acutodesmus obliquus): P19593
- Tetrahymena thermophila: Q94818, Q94819
- Tetrahymena thermophila (strain SB210): TERT (O77448)
- Trichoplusia ni (Cabbage looper): TERT (A0A7E5VNM5)
- Trypanosoma brucei gambiense: P15594
- Vibrio cholerae serotype O1 biovar El Tor: ret (P0DV94)
- Walleye dermal sarcoma virus (WDSV): gag-pol (O92815)
- Woodchuck hepatitis B virus (isolate 1) (WHV): P (P03160)
- Woodchuck hepatitis B virus (isolate 2) (WHV): P (P06275)
- Woodchuck hepatitis B virus (isolate 59) (WHV): P (P12899)
- Woodchuck hepatitis B virus (isolate 7) (WHV): P (P12898)
- Woodchuck hepatitis B virus (isolate 8) (WHV): P (P17396)
- Woodchuck hepatitis B virus (isolate w64/pWS23) (WHV): P (P11292)
- Woolly monkey hepatitis B virus (isolate Louisville) (WMHBV): P (O71304)
- Woolly monkey sarcoma virus (WMSV) (Simian sarcoma-associated virus): pol (P03359)
- Xenotropic MuLV-related virus (isolate VP35) (XMRV): gag-pol (Q2F7J3)
- Xenotropic MuLV-related virus (isolate VP42) (XMRV): gag-pol (Q2F7J0)
- Xenotropic MuLV-related virus (isolate VP62) (XMRV): gag-pol (A1Z651)
